Relations of Homo sapiens GLUL in KEGG, through Pathway Commons
These relations were computed from reaction records, so a cited paper may support only one of the underlying steps.

GLUL catalyses a step that follows the step catalysed by GGH; GMPR [PMID 218932, 8188226, 12009299, 16267323, 16359702, 18005987]; GMPR2 [PMID 218932, 8188226, 12009299, 16267323, 16359702, 18005987]; KYAT3 [PMID 8551033, 9359847, 19895308]; OPLAH [PMID 8551033, 9359847, 9516961, 9751079, 16267323, 18005987 and 2 more].